Transcription factor: DR1 (down-regulator of transcription 1)
Species: Homo sapiens
Database: OmniPath curated transcription factor targets

Targets, with the resources that list them (4):
- TBP (TATA-box binding protein): CollecTRI, DoRothEA, TRRUST; PMID 16858867, 8670811
- PTGS2 (prostaglandin-endoperoxide synthase 2): CollecTRI, DoRothEA, TRRUST; PMID 11840453
- NR1I2 (nuclear receptor subfamily 1 group I member 2): CollecTRI, DoRothEA, TRRUST; PMID 18305375
- NR2C2 (nuclear receptor subfamily 2 group C member 2): CollecTRI, DoRothEA, TRRUST; PMID 21126370
